penicillin breakdown in Escherichia coli APEC O1
Subsystem of iAPECO1_1312, a genome-scale metabolic model of Escherichia coli APEC O1. It holds 2 reactions and 4 genes.

1. Penicillin transport via outer membrane porin (PENGt1)
   Penicillin G [extracellular space] <=> Penicillin G [periplasm]
   Genes: APECO1_RS01370 or APECO1_RS04760 or APECO1_RS07795 or APECO1_RS12365
   MetaNetX MNXR102484

2. 6 aminopenicillanic acid transport via outer membrane porin (6APAt1)
   6 Aminopenicillanic acid [extracellular space] <=> 6 Aminopenicillanic acid [periplasm]
   Genes: APECO1_RS01370 or APECO1_RS04760 or APECO1_RS07795 or APECO1_RS12365
   MetaNetX MNXR95094

Genes: APECO1_RS01370, APECO1_RS04760, APECO1_RS07795, APECO1_RS12365